Neurotrophin signaling pathway (SBML model, repository biomodels-net/path2models) (part 1 of 2)

Organism: Homo sapiens
Annotated as: KEGG hsa04722

Model of “Neurotrophin signaling pathway” in “Homo sapiens (human)”
Neurotrophins are a family of trophic factors involved in differentiation and survival of neural cells. The neurotrophin family consists of nerve growth factor (NGF), brain derived neurotrophic factor (BDNF), neurotrophin 3 (NT-3), and neurotrophin 4 (NT-4). Neurotrophins exert their functions through engagement of Trk tyrosine kinase receptors or p75 neurotrophin receptor (p75NTR). Neurotrophin/Trk signaling is regulated by connecting a variety of intracellular signaling cascades, which include MAPK pathway, PI-3 kinase pathway, and PLC pathway, transmitting positive signals like enhanced survival and growth. On the other hand, p75NTR transmits both positive and nagative signals. These signals play an important role for neural development and additional higher-order activities such as learning and memory.
Original Entry
KGML comment: “Creation date: Jun 24, 2011 11:31:08 +0900 (GMT+09:00)”
KGML version was: 0.71

Compartments: Neurotrophin signaling pathway (size 1)

Species
- NTRK1: symbol qual_NTRK1; KEGG hsa:4914; GeneID 4914; OMIM:191315; Ensembl ENSG00000198400; UniProt P04629 NTRK1; UniProt A6NF12; hgnc HGNC:8031; EC 2.7.10.1. Original Kegg Entry Description for “NTRK1, DKFZp781I14186, MTC, TRK, TRK1, TRKA, Trk-A, p140-TrkA”: neurotrophic tyrosine kinase, receptor, type 1
- NTRK2: symbol qual_NTRK2; KEGG hsa:4915; GeneID 4915; OMIM:600456; Ensembl ENSG00000148053; UniProt Q16620 NTRK2; UniProt Q5VWE5; UniProt Q548C2; UniProt Q59GJ1 NTRK2. Original Kegg Entry Description for “NTRK2, GP145-TrkB, TRKB, trk-B”: neurotrophic tyrosine kinase, receptor, type 2
- NTRK3: symbol qual_NTRK3; KEGG hsa:4916; GeneID 4916; OMIM:191316; Ensembl ENSG00000140538; UniProt Q16288 NTRK3; UniProt Q96CY4; hgnc HGNC:8033; EC 2.7.10.1. Original Kegg Entry Description for “NTRK3, TRKC, gp145(trkC)”: neurotrophic tyrosine kinase, receptor, type 3 (EC:2.7.10.1)
- Apoptosis: symbol qual_Apoptosis; KEGG hsa04210; GO:0006915. Original Kegg Entry Apoptosis - Homo sapiens (human)
- BDNF: symbol qual_BDNF; KEGG hsa:627; GeneID 627; OMIM:113505; Ensembl ENSG00000176697; UniProt P23560 BDNF; hgnc HGNC:1033. Original Kegg Entry Description for “BDNF, MGC34632”: brain-derived neurotrophic factor
- NTF4: symbol qual_NTF4; KEGG hsa:4909; GeneID 4909; OMIM:162662; Ensembl ENSG00000167744; UniProt P34130 NTF4; hgnc HGNC:8024. Original Kegg Entry Description for “NTF4, GLC10, GLC1O, NT-4, NT-4/5, NT-5, NT4, NT5, NTF5”: neurotrophin 4
- NTF3: symbol qual_NTF3; KEGG hsa:4908; GeneID 4908; OMIM:162660; Ensembl ENSG00000185652; UniProt P20783 NTF3; UniProt B7Z1T5 NTF3; hgnc HGNC:8023. Original Kegg Entry Description for “NTF3, HDNF, MGC129711, NGF-2, NGF2, NT3”: neurotrophin 3
- PIK3: symbol qual_PIK3; KEGG hsa:23533; KEGG hsa:5290; KEGG hsa:5291; KEGG hsa:5293; KEGG hsa:5294; KEGG hsa:5295; KEGG hsa:5296; KEGG hsa:8503. Original Kegg Entry Description for “PIK3R5, F730038I15Rik, FLJ26116, FOAP-2, P101-PI3K, p101”: phosphoinositide-3-kinase, regulatory subunit 5 Description for “PIK3CA, MGC142161, MGC142163, PI3K, p110-alpha”: phosphoinositide-3-kinase, catalytic, alpha polypeptide Description for “PIK3CB, DKFZp779K1237, MGC133043, P110BETA, PI3K, PI3KBETA, PIK3C1”: phosphoinositide-3-kinase, catalytic, beta polypeptide (EC:2.7.1.153) Description for “PIK3CD, P110DELTA, PI3K, p110D”: phosphoinositide-3-kinase, catalytic, delta polypeptide (EC:2.7.1.153) Description for “PIK3CG, PI3CG, PI3K, PI3Kgamma, PIK3”: p
- PLCG: symbol qual_PLCG; KEGG hsa:5335; KEGG hsa:5336; GeneID 5335; GeneID 5336; OMIM:172420; OMIM:600220; Ensembl ENSG00000124181; Ensembl ENSG00000197943. Original Kegg Entry Description for “PLCG1, NCKAP3, PLC-II, PLC1, PLC148, PLCgamma1”: phospholipase C, gamma 1 (EC:3.1.4.11) Description for “PLCG2”: phospholipase C, gamma 2 (phosphatidylinositol-specific) (EC:3.1.4.11)
- Diglyceride: symbol qual_Diglyceride; KEGG C00165; CHEBI:18035. Original Kegg Entry Diglyceride All given names: Diacylglycerol Diglyceride Formula: C5H6O5R2
- Ins(1,4,5)P3: symbol qual_Ins145P3; KEGG C01245; CHEBI:16595. Original Kegg Entry Ins(1,4,5)P3 All given names: D-myo-Inositol 1,4,5-trisphosphate 1D-myo-Inositol 1,4,5-trisphosphate Inositol 1,4,5-trisphosphate Ins(1,4,5)P3 Formula: C6H15O15P3
- Ca2+: symbol qual_Ca2; KEGG C00076; CHEBI:29108. Original Kegg Entry Calcium ion All given names: Calcium cation Ca2+ Calcium(2+) Calcium ion Formula: Ca
- Ubiquitin mediated proteolysis: symbol qual_Ubiquitin_mediated_proteolysis; KEGG hsa04120; GO:0016567. Original Kegg Entry Ubiquitin mediated proteolysis - Homo sapiens (human)
- SHC: symbol qual_SHC; KEGG hsa:25759; KEGG hsa:399694; KEGG hsa:53358; KEGG hsa:6464; GeneID 25759; GeneID 399694; GeneID 53358; GeneID 6464. Original Kegg Entry Description for “SHC2, SCK, SHCB, SLI”: SHC (Src homology 2 domain containing) transforming protein 2 Description for “SHC4, MGC34023, RaLP, SHCD”: SHC (Src homology 2 domain containing) family, member 4 Description for “SHC3, DKFZp686H1544, FLJ45325, N-Shc, NSHC, RAI, SHCC”: SHC (Src homology 2 domain containing) transforming protein 3 Description for “SHC1, FLJ26504, SHC, SHCA”: SHC (Src homology 2 domain containing) transforming protein 1
- GRB2: symbol qual_GRB2; KEGG hsa:2885; GeneID 2885; OMIM:108355; Ensembl ENSG00000177885; UniProt P62993 GRB2; UniProt B0LPF3; hgnc HGNC:4566. Original Kegg Entry Description for “GRB2, ASH, EGFRBP-GRB2, Grb3-3, MST084, MSTP084, NCKAP2”: growth factor receptor-bound protein 2
- PRKCD: symbol qual_PRKCD; KEGG hsa:5580; GeneID 5580; OMIM:176977; Ensembl ENSG00000163932; UniProt Q05655 PRKCD; hgnc HGNC:9399; EC 2.7.11.13. Original Kegg Entry Description for “PRKCD, MAY1, MGC49908, PKCD, nPKC-delta”: protein kinase C, delta
- NGF: symbol qual_NGF; KEGG hsa:4803; GeneID 4803; OMIM:162030; Ensembl ENSG00000134259; UniProt P01138 NGF; hgnc HGNC:7808. Original Kegg Entry Description for “NGF, Beta-NGF, HSAN5, MGC161426, MGC161428, NGFB”: nerve growth factor (beta polypeptide)
- NGFR: symbol qual_NGFR; KEGG hsa:4804; GeneID 4804; OMIM:162010; Ensembl ENSG00000064300; UniProt P08138 NGFR; hgnc HGNC:7809. Original Kegg Entry Description for “NGFR, CD271, Gp80-LNGFR, TNFRSF16, p75(NTR), p75NTR”: nerve growth factor receptor
- AKT: symbol qual_AKT; KEGG hsa:10000; KEGG hsa:207; KEGG hsa:208; GeneID 10000; GeneID 207; GeneID 208; OMIM:611223; OMIM:164730. Original Kegg Entry Description for “AKT3, DKFZp434N0250, PKB-GAMMA, PKBG, PRKBG, RAC-PK-gamma, RAC-gamma, STK-2”: v-akt murine thymoma viral oncogene homolog 3 (protein kinase B, gamma) (EC:2.7.11.1) Description for “AKT1, AKT, MGC99656, PKB, PKB-ALPHA, PRKBA, RAC, RAC-ALPHA”: v-akt murine thymoma viral oncogene homolog 1 Description for “AKT2, PKBB, PKBBETA, PRKBB, RAC-BETA”: v-akt murine thymoma viral oncogene homolog 2
- NRAS: symbol qual_NRAS; KEGG hsa:3265; KEGG hsa:3845; KEGG hsa:4893; GeneID 3265; GeneID 3845; GeneID 4893; OMIM:190020; OMIM:190070. Original Kegg Entry Description for “HRAS, C-BAS/HAS, C-H-RAS, C-HA-RAS1, CTLO, H-RASIDX, HAMSV, HRAS1, K-RAS, N-RAS, RASH1”: v-Ha-ras Harvey rat sarcoma viral oncogene homolog Description for “KRAS, C-K-RAS, K-RAS2A, K-RAS2B, K-RAS4A, K-RAS4B, KI-RAS, KRAS1, KRAS2, NS, NS3, RASK2”: v-Ki-ras2 Kirsten rat sarcoma viral oncogene homolog Description for “NRAS, ALPS4, N-ras, NRAS1, NS6”: neuroblastoma RAS viral (v-ras) oncogene homolog
- MAP2K: symbol qual_MAP2K; KEGG hsa:5604; KEGG hsa:5605; GeneID 5604; GeneID 5605; OMIM:176872; OMIM:601263; Ensembl ENSG00000169032; Ensembl ENSG00000126934. Original Kegg Entry Description for “MAP2K1, MAPKK1, MEK1, MKK1, PRKMK1”: mitogen-activated protein kinase kinase 1 (EC:2.7.12.2) Description for “MAP2K2, FLJ26075, MAPKK2, MEK2, MKK2, PRKMK2”: mitogen-activated protein kinase kinase 2 (EC:2.7.12.2)
- BRAF: symbol qual_BRAF; KEGG hsa:5894; KEGG hsa:673; GeneID 5894; GeneID 673; OMIM:164760; OMIM:164757; Ensembl ENSG00000132155; Ensembl ENSG00000157764. Original Kegg Entry Description for “RAF1, CRAF, NS5, Raf-1, c-Raf”: v-raf-1 murine leukemia viral oncogene homolog 1 Description for “BRAF, B-RAF1, BRAF1, FLJ95109, MGC126806, MGC138284, NS7, RAFB1”: v-raf murine sarcoma viral oncogene homolog B1 (EC:2.7.11.1)
- MAPK signaling pathway: symbol qual_MAPK_signaling_pathway; KEGG hsa04010. Original Kegg Entry MAPK signaling pathway - Homo sapiens (human)
- SOS: symbol qual_SOS; KEGG hsa:6654; KEGG hsa:6655; GeneID 6654; GeneID 6655; OMIM:182530; OMIM:601247; Ensembl ENSG00000115904; Ensembl ENSG00000100485. Original Kegg Entry Description for “SOS1, GF1, GGF1, GINGF, HGF, NS4”: son of sevenless homolog 1 (Drosophila) Description for “SOS2, FLJ25596”: son of sevenless homolog 2 (Drosophila)
- MAPK: symbol qual_MAPK; KEGG hsa:5594; KEGG hsa:5595; GeneID 5594; GeneID 5595; OMIM:176948; OMIM:601795; Ensembl ENSG00000100030; Ensembl ENSG00000102882. Original Kegg Entry Description for “MAPK1, ERK, ERK2, ERT1, MAPK2, P42MAPK, PRKM1, PRKM2, p38, p40, p41, p41mapk”: mitogen-activated protein kinase 1 Description for “MAPK3, ERK-1, ERK1, ERT2, HS44KDAP, HUMKER1A, MGC20180, P44ERK1, P44MAPK, PRKM3, p44-ERK1, p44-MAPK”: mitogen-activated protein kinase 3
- RPS6KA: symbol qual_RPS6KA; KEGG hsa:27330; KEGG hsa:6195; KEGG hsa:6196; KEGG hsa:6197; GeneID 27330; GeneID 6195; GeneID 6196; GeneID 6197. Original Kegg Entry Description for “RPS6KA6, PP90RSK4, RSK4”: ribosomal protein S6 kinase, 90kDa, polypeptide 6 (EC:2.7.11.1) Description for “RPS6KA1, HU-1, MAPKAPK1A, RSK, RSK1”: ribosomal protein S6 kinase, 90kDa, polypeptide 1 (EC:2.7.11.1) Description for “RPS6KA2, HU-2, MAPKAPK1C, RSK, RSK3, S6K-alpha, S6K-alpha2, p90-RSK3, pp90RSK3”: ribosomal protein S6 kinase, 90kDa, polypeptide 2 (EC:2.7.11.1) Description for “RPS6KA3, CLS, HU-3, ISPK-1, MAPKAPK1B, MRX19, RSK, RSK2, S6K-alpha3, p90-RSK2, pp90RSK2”: ribosomal protein S6 kinase, 90kDa, polypeptide 3 (EC:2.7.11.1)
- CRK: symbol qual_CRK; KEGG hsa:1398; KEGG hsa:1399; GeneID 1398; GeneID 1399; OMIM:164762; OMIM:602007; Ensembl ENSG00000167193; Ensembl ENSG00000099942. Original Kegg Entry Description for “CRK, CRKII”: v-crk sarcoma virus CT10 oncogene homolog (avian) Description for “CRKL”: v-crk sarcoma virus CT10 oncogene homolog (avian)-like
- RAPGEF1: symbol qual_RAPGEF1; KEGG hsa:2889; GeneID 2889; OMIM:600303; Ensembl ENSG00000107263; UniProt Q13905 RAPGEF1; hgnc HGNC:4568. Original Kegg Entry Description for “RAPGEF1, C3G, DKFZp781P1719, GRF2”: Rap guanine nucleotide exchange factor (GEF) 1
- RAP1: symbol qual_RAP1; KEGG hsa:5906; KEGG hsa:5908; GeneID 5906; GeneID 5908; OMIM:179520; OMIM:179530; Ensembl ENSG00000116473; Ensembl ENSG00000127314. Original Kegg Entry Description for “RAP1A, KREV-1, KREV1, RAP1, SMGP21”: RAP1A, member of RAS oncogene family Description for “RAP1B, DKFZp586H0723, FLJ18601, K-REV, RAL1B”: RAP1B, member of RAS oncogene family
- PTPN11: symbol qual_PTPN11; KEGG hsa:5781; GeneID 5781; OMIM:176876; Ensembl ENSG00000179295; UniProt Q06124 PTPN11; hgnc HGNC:9644; EC 3.1.3.48. Original Kegg Entry Description for “PTPN11, BPTP3, CFC, MGC14433, NS1, PTP-1D, PTP2C, SH-PTP2, SH-PTP3, SHP2”: protein tyrosine phosphatase, non-receptor type 11
- BRAF: symbol qual_BRAF_1; KEGG hsa:673; GeneID 673; OMIM:164757; Ensembl ENSG00000157764; UniProt P15056 BRAF; hgnc HGNC:1097; EC 2.7.11.1. Original Kegg Entry Description for “BRAF, B-RAF1, BRAF1, FLJ95109, MGC126806, MGC138284, NS7, RAFB1”: v-raf murine sarcoma viral oncogene homolog B1 (EC:2.7.11.1)
- GAB1: symbol qual_GAB1; KEGG hsa:2549; GeneID 2549; OMIM:604439; Ensembl ENSG00000109458; UniProt Q13480 GAB1; UniProt Q9HA84; hgnc HGNC:4066. Original Kegg Entry Description for “GAB1”: GRB2-associated binding protein 1
- BAD: symbol qual_BAD; KEGG hsa:572; GeneID 572; OMIM:603167; Ensembl ENSG00000002330; UniProt Q92934 BAD; UniProt Q6FH21 BAD; hgnc HGNC:936. Original Kegg Entry Description for “BAD, BBC2, BCL2L8”: BCL2-associated agonist of cell death
- GSK3B: symbol qual_GSK3B; KEGG hsa:2932; GeneID 2932; OMIM:605004; Ensembl ENSG00000082701; UniProt P49841 GSK3B; UniProt Q6FI27; hgnc HGNC:4617; EC 2.7.11.26. Original Kegg Entry Description for “GSK3B”: glycogen synthase kinase 3 beta
- FOXO3: symbol qual_FOXO3; KEGG hsa:2309; GeneID 2309; OMIM:602681; Ensembl ENSG00000118689; UniProt O43524 FOXO3; hgnc HGNC:3821. Original Kegg Entry Description for “FOXO3, AF6q21, DKFZp781A0677, FKHRL1, FKHRL1P2, FOXO2, FOXO3A, MGC12739, MGC31925”: forkhead box O3
- NFKBI: symbol qual_NFKBI; KEGG hsa:4792; KEGG hsa:4793; KEGG hsa:4794; GeneID 4792; GeneID 4793; GeneID 4794; OMIM:164008; OMIM:604495. Original Kegg Entry Description for “NFKBIA, IKBA, MAD-3, NFKBI”: nuclear factor of kappa light polypeptide gene enhancer in B-cells inhibitor, alpha Description for “NFKBIB, IKBB, TRIP9”: nuclear factor of kappa light polypeptide gene enhancer in B-cells inhibitor, beta Description for “NFKBIE, IKBE”: nuclear factor of kappa light polypeptide gene enhancer in B-cells inhibitor, epsilon
- RELA: symbol qual_RELA; KEGG hsa:4790; KEGG hsa:5970; GeneID 4790; GeneID 5970; OMIM:164011; OMIM:164014; Ensembl ENSG00000109320; Ensembl ENSG00000173039. Original Kegg Entry Description for “NFKB1, DKFZp686C01211, EBP-1, KBF1, MGC54151, NF-kappa-B, NF-kappaB, NFKB-p105, NFKB-p50, NFkappaB, p105, p50”: nuclear factor of kappa light polypeptide gene enhancer in B-cells 1 Description for “RELA, MGC131774, NFKB3, p65”: v-rel reticuloendotheliosis viral oncogene homolog A (avian)
- ATF4: symbol qual_ATF4; KEGG hsa:468; GeneID 468; OMIM:604064; Ensembl ENSG00000128272; UniProt P18848 ATF4; UniProt Q96AQ3 ATF4; hgnc HGNC:786. Original Kegg Entry Description for “ATF4, CREB-2, CREB2, TAXREB67, TXREB”: activating transcription factor 4 (tax-responsive enhancer element B67)
- FRS2: symbol qual_FRS2; KEGG hsa:10818; GeneID 10818; OMIM:607743; Ensembl ENSG00000166225; UniProt Q8WU20 FRS2; hgnc HGNC:16971. Original Kegg Entry Description for “FRS2, FRS2A, FRS2alpha, SNT, SNT-1, SNT1”: fibroblast growth factor receptor substrate 2
- PDK1: symbol qual_PDK1; KEGG hsa:5163; GeneID 5163; OMIM:602524; Ensembl ENSG00000152256; UniProt Q15118 PDK1; hgnc HGNC:8809; EC 2.7.11.2. Original Kegg Entry Description for “PDK1”: pyruvate dehydrogenase kinase, isozyme 1 (EC:2.7.11.2)
- FASLG: symbol qual_FASLG; KEGG hsa:356; GeneID 356; OMIM:134638; Ensembl ENSG00000117560; UniProt P48023 FASLG; UniProt Q53ZZ1; hgnc HGNC:11936. Original Kegg Entry Description for “FASLG, APT1LG1, CD178, CD95-L, CD95L, FASL, TNFSF6”: Fas ligand (TNF superfamily, member 6)
- SORT1: symbol qual_SORT1; KEGG hsa:6272; GeneID 6272; OMIM:602458; Ensembl ENSG00000134243; UniProt Q99523 SORT1; UniProt B4DWI3 SORT1; hgnc HGNC:11186. Original Kegg Entry Description for “SORT1, Gp95, LDLCQ6, NT3”: sortilin 1
- KIDINS220: symbol qual_KIDINS220; KEGG hsa:57498; GeneID 57498; Ensembl ENSG00000134313; UniProt Q9ULH0 KIDINS220; UniProt Q7Z322; hgnc HGNC:29508. Original Kegg Entry Description for “KIDINS220, ARMS, MGC163482”: kinase D-interacting substrate, 220kDa
- RPS6KA: symbol qual_RPS6KA_1; KEGG hsa:8986; KEGG hsa:9252; GeneID 8986; GeneID 9252; OMIM:603606; OMIM:603607; Ensembl ENSG00000162302; Ensembl ENSG00000100784. Original Kegg Entry Description for “RPS6KA4, MSK2, RSK-B”: ribosomal protein S6 kinase, 90kDa, polypeptide 4 (EC:2.7.11.1) Description for “RPS6KA5, MGC1911, MSK1, MSPK1, RLPK”: ribosomal protein S6 kinase, 90kDa, polypeptide 5 (EC:2.7.11.1)
- CAMK: symbol qual_CAMK; KEGG hsa:814; KEGG hsa:815; KEGG hsa:816; KEGG hsa:817; KEGG hsa:818; GeneID 814; GeneID 815; GeneID 816. Original Kegg Entry Description for “CAMK4, CaMK_IV, CaMK-GR, IV, MGC36771, caMK”: calcium/calmodulin-dependent protein kinase IV (EC:2.7.11.17) Description for “CAMK2A, CAMKA, KIAA0968”: calcium/calmodulin-dependent protein kinase II alpha (EC:2.7.11.17) Description for “CAMK2B, CAM2, CAMK2, CAMKB, MGC29528”: calcium/calmodulin-dependent protein kinase II beta Description for “CAMK2D, CAMKD, DKFZp686G23119, DKFZp686I2288, MGC44911”: calcium/calmodulin-dependent protein kinase II delta (EC:2.7.11.17) Description for “CAMK2G, CAMK, CAMK-II, CAMKG, FLJ16043, MGC26678”: calcium/calmodulin-depende
- MATK: symbol qual_MATK; KEGG hsa:4145; GeneID 4145; OMIM:600038; Ensembl ENSG00000007264; UniProt P42679 MATK; UniProt B3KNZ9 MATK; UniProt Q9NST8 MATK; UniProt F1T0G6. Original Kegg Entry Description for “MATK, CHK, CTK, DKFZp434N1212, HHYLTK, HYL, HYLTK, Lsk, MGC1708, MGC2101”: megakaryocyte-associated tyrosine kinase (EC:2.7.10.2)
- Long-term potentiation: symbol qual_Longterm_potentiation; KEGG hsa04720; GO:0048169. Original Kegg Entry Long-term potentiation - Homo sapiens (human)
- MAPK: symbol qual_MAPK_1; KEGG hsa:5599; KEGG hsa:5601; KEGG hsa:5602; GeneID 5599; GeneID 5601; GeneID 5602; OMIM:601158; OMIM:602896. Original Kegg Entry Description for “MAPK8, JNK, JNK1, JNK1A2, JNK21B1/2, PRKM8, SAPK1”: mitogen-activated protein kinase 8 Description for “MAPK9, JNK-55, JNK2, JNK2A, JNK2ALPHA, JNK2B, JNK2BETA, PRKM9, SAPK, p54a, p54aSAPK”: mitogen-activated protein kinase 9 (EC:2.7.11.24) Description for “MAPK10, FLJ12099, FLJ33785, JNK3, JNK3A, MGC50974, PRKM10, p493F12, p54bSAPK”: mitogen-activated protein kinase 10 (EC:2.7.11.24)